Plcb4, phospholipase C, beta 4 (Mus musculus)
=============================================

Lipid-related gene in the LIPID MAPS Proteome Database (LMP000675). Gene ID 18798. UniProt Q91UZ1.

Synonyms: A930039J07Rik; AI854601; C230058B11Rik
Map Location: 2 F3 2 66.64 cM
Catalytic Activity: 1-phosphatidyl-1D-myo-inositol 4,5- bisphosphate + H(2)O = 1D-myo-inositol 1,4,5-trisphosphate + diacylglycerol.
Similarity: Contains 1 C2 domain.
Similarity: Contains 1 PI-PLC X-box domain.
Similarity: Contains 1 PI-PLC Y-box domain.
Similarity: Contains C2 domain.
Similarity: Contains Cdomain.
Similarity: Contains PI-PLC X-box domain.
Similarity: Contains PI-PLC Y-box domain.
GO function: calcium ion binding (IEA); phosphatidylinositol phospholipase C activity (IEA); signal transducer activity (IEA)
GO process: intracellular signal transduction (IEA); lipid catabolic process (IEA)
GO component: dendrite (IDA); nucleus (IDA); postsynaptic density (IDA); smooth endoplasmic reticulum (IDA)
Domains: C2 domain; EF-hand domain pair; PLC-like phosphodiesterase, TIM beta/alpha-barrel domain; Phosphatidylinositol-4, 5-bisphosphate phosphodiesterase beta; Phosphatidylinositol-4, 5-bisphosphate phosphodiesterase beta, conserved site; Phosphoinositide phospholipase C family; Phospholipase C, phosphatidylinositol-specific , X domain; Phospholipase C, phosphatidylinositol-specific, Y domain; Phospholipase C, phosphoinositol-specific, EF-hand-like; Pleckstrin homology-like domain